Protein: PRKAB1 (protein kinase AMP-activated non-catalytic subunit beta 1)
Species: Homo sapiens
Database: PhosphoSitePlus regulatory sites
Protein type: Autophagy; KINASE; Protein kinase, regulatory subunit
UniProt: Q9Y478

Modified sites with a known effect (2):
- S108 phosphorylation: SKLPLTRsHNNFVAI | domain AMPK1_CBM | function: activity, induced; molecular association, regulation; phosphorylation | note: activates AMPK1 and phosphorylation of T174; S108 mutation abolishes protective effect of salicylate and A-769662 binding, on T172 dephosphorylation. | PMID 17728241; 22517326
- T148 phosphorylation: IVTSQLGtVNNIIQV | domain AMPK1_CBM | function: molecular association, regulation | other binding: Other (disrupted) | note: loss of carbohydrate binding ability, 148D mutant prevents binding to cellular glycogen | PMID 25792737
